Heptaketide naphthopyrone YWA1 biosynthesis: steps and enzymes across species

Class: Polyketide biosynthesis. Curated in 2 organisms.

Members:
- Conidial yellow pigment biosynthesis polyketide synthase melA (EC 2.3.1.-), 1 protein: 6 malonyl-CoA + acetyl-CoA + 6 H(+) = naphtopyrone YWA1 + 6 CO2 + 7 CoA + H2O
- Conidial yellow pigment biosynthesis polyketide synthase (EC 2.3.1.-), 1 protein: 6 malonyl-CoA + acetyl-CoA + 6 H(+) = naphtopyrone YWA1 + 6 CO2 + 7 CoA + H2O
